T-box(Gly) - Staphylococcaceae
Staphylococcaceae, RegPrecise 3

Biological process: Amino acid metabolism
Effector: Gly-tRNA
Regulator family: RF00230
Regulator type: RNA regulatory element
Genomes: Staphylococcus aureus subsp. aureus N315 (1 genes); Staphylococcus epidermidis ATCC 12228 (1 genes); Staphylococcus haemolyticus JCSC1435 (1 genes); Staphylococcus saprophyticus subsp. saprophyticus ATCC 15305 (1 genes); Staphylococcus carnosus subsp. carnosus TM300 (1 genes); Macrococcus caseolyticus JCSC5402 (1 genes); Staphylococcus capitis SK14 (1 genes)

Regulated gene orthologs, most conserved first:
- glyS (Glycyl-tRNA synthetase (EC 6.1.1.14)): 7 of 7 genomes (SA1394, SE1252, SH1351, SSP1191, Sca_1187, MCCL_1217, STACA0001_1907)
